C8B: pathway-derived functional interactions
Reactome functional interaction network. Organism: Homo sapiens.

- C8B is functionally linked, without direction, to [same complex, same reaction, shared input] C5, C6, C7, C9, CLU.
- C8B is functionally linked, without direction, to [same complex, shared input] C8A, C8G, CD59, VTN.